Category: TNR9 (TNF/NGF)
Organism: Homo sapiens
Source: HPMR, subclass

Members (2):
1. TNFRSF13B, TNFRSF9